nafadotride
Homo sapiens, Comparative Toxicogenomics Database, MeSH C097285

Interactions in context:
- nafadotride binds to and results in decreased activity of DRD2 protein (PMID 10728880)
- nafadotride binds to and results in decreased activity of DRD3 protein (PMID 10728880)
- nafadotride inhibits the reaction [7-(N,N-dipropylamino)-5,6,7,8-tetrahydronaphtho(2,3-b)dihydro-2,3-furan binds to and results in increased activity of DRD3 protein] (PMID 10683862)
